Pathway figure: The JAK-STAT Pathway: Impact on Human Disease and Therapeutic Intervention.
Paper: The JAK-STAT Pathway: Impact on Human Disease and Therapeutic Intervention. John J. O’Shea, et al. Annu Rev Med. ;66:311-328. PMC5634336, Figure 2
Possible Homo sapiens genes, matched automatically to the figure's text: TPO, EPO, TYK2, JAK1, JAK2, JAK3, STAT5A, STAT3, STAT4

Caption: Upon engagement by ligand, receptor-associated Janus Kinases (Jaks) become activated and phosphorylate both each other and the intracellular tail of their receptors, thereby creating docking sites for latent, cytoplasmic transcription factors termed signal transducers and activators of transcription (STATs). Jak-mediated phosphorylation activates STATs, which in turn directly bind DNA and regulate gene expression (, ). There are four Jaks, Jak1, Jak2, Jak3, and Tyk2, which selectively bind different receptor chains (). The selective usage of Jaks by different receptors explains their distinct in vivo roles () and becomes particularly important with the generation of pharmacological inhibitors when specific or relatively discrete functional outcomes are sought.
